MNXR183157: reaction in the MetaNetX namespace

Reaction: 8 malonyl-CoA (MNXM1106093) + malonamoyl-CoA (MNXM6324) + ACP (MNXM740696) = 8 CO2 (MNXM13) + 9 CoA (MNXM727276) + 18-Carbamoyl-3,5,7,9,11,13,15,17-octaoxo-octadecanoyl-[acp] (MNXM7594)
Not balanced or not checked.
Compounds:
- malonyl-CoA (MNXM1106093; chebi:57384), C24H33N7O19P3S, charge -5, SMILES CC(C)(COP(=O)([O-])OP(=O)([O-])OC[C@H]1O[C@@H](N2C=NC3=C2N=CN=C3N)[C@H](O)[C@@H]1OP(=O)([O-])[O-])[C@@H](O)C(=O)NCCC(=O)NCCSC(=O)CC(=O)[O-]
- malonamoyl-CoA (MNXM6324; chebi:28334), C24H39N8O18P3S, charge 0, SMILES CC(C)(COP(=O)(O)OP(=O)(O)OC[C@H]1O[C@@H](N2C=NC3=C2N=CN=C3N)[C@H](O)[C@@H]1OP(=O)(O)O)[C@@H](O)C(=O)NCCC(=O)NCCSC(=O)CC(N)=O
- ACP (MNXM740696; seedM:cpd11493)
- CO2 (MNXM13; chebi:16526), CO2, charge 0, SMILES O=C=O
- CoA (MNXM727276; chebi:57287), C21H32N7O16P3S, charge -4, SMILES CC(C)(COP(=O)([O-])OP(=O)([O-])OC[C@H]1O[C@@H](N2C=NC3=C2N=CN=C3N)[C@H](O)[C@@H]1OP(=O)([O-])[O-])[C@@H](O)C(=O)NCCC(=O)NCCS
- 18-Carbamoyl-3,5,7,9,11,13,15,17-octaoxo-octadecanoyl-[acp] (MNXM7594; chebi:31060), C19H20NO10S*, charge 0, SMILES [*]SC(=O)CC(=O)CC(=O)CC(=O)CC(=O)CC(=O)CC(=O)CC(=O)CC(=O)CC(N)=O

The same reaction in each source database:
- ModelSEED rxn39741: 8 Malonyl-CoA + Malonamoyl-CoA + ACP = 9 CoA + 8 CO2 + 18-Carbamoyl-3,5,7,9,11,13,15,17-octaoxo-octadecanoyl-[acp]
